Category: Midbody ring
Organism: Homo sapiens
Source: UniProt location, location

Members (18):
ANKRD45, ARF6, BIRC6, CEP55, CHMP4C, CNTRL, DCDC1, EXOC1, EXOC2, EXOC4, EXOC6, EXOC7, KIF23, PDCD6IP, RACGAP1, RALA, TSG101, ZFYVE19